Target: GNAT3
Organism: Homo sapiens
Identifier: A8MTJ3
Protein name: Guanine nucleotide-binding protein G(t) subunit alpha-3

Regulation collected from pathway and interaction resources:
1. GLI3 (Transcription activator GLI3) represses transcription of GNAT3 [Pavlidis2021; PMID 29415007]

Intercellular roles and location: intracellular, receptor